# Stanozolol
KEGG compound C07311
Also called: Androstanazole

## Properties
  Formula: C21H32N2O
  Exact mass: 328.2515
  Mol weight: 328.49

## Comment
  Same as: D00444

## Cross-references
  CAS: 10418-03-8 302-96-5
  PubChem: 9519
  ChEBI: 181111 9249
  J-GLOBAL: J3.432K
